Organism: Clostridium botulinum (strain Okra / Type B1)

Member: Phosphomethylpyrimidine synthase, gene thiC (CLD_1631), UniProt B1ILH9, EC 4.1.99.17
  5-amino-1-(5-phospho-beta-D-ribosyl)imidazole + S-adenosyl-L-methionine = 4-amino-2-methyl-5-(phosphooxymethyl)pyrimidine + CO + 5'-deoxyadenosine + formate + L-methionine + 3 H(+) [RHEA:24840]
  Cofactors: [4Fe-4S] cluster
  Function: Catalyzes the synthesis of the hydroxymethylpyrimidine phosphate (HMP-P) moiety of thiamine from aminoimidazole ribotide (AIR) in a radical S-adenosyl-L-methionine (SAM)-dependent reaction.
  Evidence for the pathway: by sequence model

Sub-pathway: 4-methyl-5-(2-phosphoethyl)-thiazole from 5-(2-hydroxyethyl)-4-methylthiazole
Step 1 of 1: Hydroxyethylthiazole kinase 1, gene thiM1 (CLD_0292), UniProt B1IEG7, EC 2.7.1.50
  5-(2-hydroxyethyl)-4-methylthiazole + ATP = 4-methyl-5-(2-phosphooxyethyl)-thiazole + ADP + H(+) [RHEA:24212]
  Cofactors: Mg(2+)
  Evidence for the pathway: by sequence model
Step 1 of 1: Hydroxyethylthiazole kinase 2, gene thiM2 (CLD_2322), UniProt B1IHH3, EC 2.7.1.50
  5-(2-hydroxyethyl)-4-methylthiazole + ATP = 4-methyl-5-(2-phosphooxyethyl)-thiazole + ADP + H(+) [RHEA:24212]
  Cofactors: Mg(2+)
  Evidence for the pathway: by sequence model

Sub-pathway: thiamine phosphate from 4-amino-2-methyl-5-diphosphomethylpyrimidine and 4-methyl-5-(2-phosphoethyl)-thiazole
Step 1 of 1: Thiamine-phosphate synthase, gene thiE (CLD_0293), UniProt B1IEG6, EC 2.5.1.3
  2-[(2R,5Z)-2-carboxy-4-methylthiazol-5(2H)-ylidene]ethyl phosphate + 4-amino-2-methyl-5-(diphosphooxymethyl)pyrimidine + 2 H(+) = thiamine phosphate + CO2 + diphosphate [RHEA:47844]
  2-(2-carboxy-4-methylthiazol-5-yl)ethyl phosphate + 4-amino-2-methyl-5-(diphosphooxymethyl)pyrimidine + 2 H(+) = thiamine phosphate + CO2 + diphosphate [RHEA:47848]
  4-methyl-5-(2-phosphooxyethyl)-thiazole + 4-amino-2-methyl-5-(diphosphooxymethyl)pyrimidine + H(+) = thiamine phosphate + diphosphate [RHEA:22328]
  Cofactors: Mg(2+)
  Evidence for the pathway: by sequence model

Pathway: thiamine diphosphate biosynthesis (cofactor biosynthesis) in Clostridium botulinum (strain Okra / Type B1).
